Lipoprotein biosynthesis (signal peptide cleavage) in Escherichia coli O17:K52:H18 (strain UMN026 / ExPEC)

Class: Protein modification

Member: Lipoprotein signal peptidase, gene lspA (ECUMN_0028), UniProt B7N7Q1, EC 3.4.23.36
  Release of signal peptides from bacterial membrane prolipoproteins. Hydrolyzes -Xaa-Yaa-Zaa-|-(S,diacylglyceryl)Cys-, in which Xaa is hydrophobic (preferably Leu), and Yaa (Ala or Ser) and Zaa (Gly or Ala) have small, neutral side chains.
  Location: Cell inner membrane; Multi-pass membrane protein
  Function: This protein specifically catalyzes the removal of signal peptides from prolipoproteins.
  Evidence for the pathway: by sequence model
